Caption: Glucose metabolism via the PPP and its role in redox pathways. The glycolytic intermediate glucose 6-phosphate (G6P) can be diverted into the PPP, which is an NADPH-producing pathway. In turn, NADPH is an electron donor for the de novo glutathione (GSH) system mediated by GSH reductase using glutathione disulfide (GSSG) to generate reduced glutathione (GSH). The GSH system is the most abundant intracellular non-protein thiol that exerts essential antioxidant roles against ROS in all animal cells. NADPH is also an important electron donor for the NADPH oxidase (NOX) complex, and hence further contributing to stimulation of glucose metabolism via PPP. The NOX complex, however, produces the superoxide anion (O2·−), which is an anion radical that can be rapidly converted to hydrogen peroxide (H2O2) by the action of superoxide dismutase (SOD) and further catalysed by catalase (CAT) producing oxygen and H2O. Abbreviations: 6PG, 6-phosphogluconate; 6PGDH. 6-phosphogluconate dehydrogenase; 6PGL, 6-Phosphogluconolactonase; 6PGLS, 6-phosphogluconolactonase; Ru5P, ribulose-5-phosphate.
Paper: Metabolic Adaptions/Reprogramming in Islet Beta-Cells in Response to Physiological Stimulators—What Are the Consequences. Philip Newsholme, et al. Antioxidants (Basel). 2022 Jan;11(1):108. PMC8773416, F2
Pathway figure: Metabolic Adaptions/Reprogramming in Islet Beta-Cells in Response to Physiological Stimulators—What Are the Consequences
